Emerging role of lncRNAs as mechanical signaling molecules in mechanotransduction and their association with Hippo-YAP signaling: a review
Emerging role of lncRNAs as mechanical signaling molecules in mechanotransduction and their association with Hippo-YAP signaling: a review. , et al. J Zhejiang Univ Sci B. 2024 Apr 8;25(4):280-292. PMC11009445, F1

Proposed mechanisms linking YAP/TAZ activity to mechanical cues from the ECM. (a) Activation of YAP/TAZ in response to high mechanical tension. Increased extracellular tension leads to the interaction between integrins and FAs, triggering Rho GTPase activation, G-actin polymerization, and the formation of F-actin. This complex stretches the LINC complex, leading to the inactivation of LATS1/2 and facilitating the nuclear translocation of YAP/TAZ for gene expression. (b) Inactivation of YAP/TAZ under low mechanical tension conditions. When cells experience low extracellular tension, the connection between integrins and FAs becomes unstable, causing F-actin depolymerization into G-actin. This process triggers the activation of the Hippo pathway, resulting in the cytoplasmic retention of YAP/TAZ and subsequent degradation induced by 14-3-3. YAP: Yes-associated protein; TAZ: transcriptional coactivator with PDZ-binding motif; ECM: extracellular matrix; FAs: focal adhesions; Rho: Ras homology; GTPase: guanosine triphosphatase; G-actin: globular actin; F-actin: filamentous actin; LINC: linker of nucleoskeleton and cytoskeleton; LATS: large tumor suppressor kinase; TEAD: transcriptional enhanced associate domain; MOB1: Mps one binder kinase activator-like 1; MST1/2: macrophage stimulating 1/2; SAV: Salvador family WW‑domain‑containing protein; P: phosphorylated.

Text mining of the figure suggests these Homo sapiens genes: RHO, LATS2, LATS1, FAS, MST1
